Pathway figure: Biosynthetic pathways of UDP-GlcA and UDP-GlcNAc
Paper: Hyaluronan: Metabolism and Function. Takashi Kobayashi, et al. Biomolecules. 2020 Nov;10(11):1525. PMC7695009, F3
Automatic matches of the figure's words to Homo sapiens gene names (unchecked): GNPNAT1, PGM3, UGDH, UAP1

Caption: Biosynthetic pathways of UDP-GlcA and UDP-GlcNAc. UDP-GlcA is synthesized from glucose-6-phosphate. Glucose-6-phosphate is converted to glucose-1-phosphate and UDP-glucose. Finally, UDP-GlcA is synthesized from UDP-glucose by UDP-glucose dehydrogenase (UGDH). UDP-GlcNAc is synthesized via the hexosamine biosynthetic pathway. Glutamine: fructose-6-phosphate amidotransferase (GFAT) utilizes glutamine as an amine donor to generate glucosamine-6-phosphate. In the next step, acetyl-CoA is transferred to glucosamine-6-phosphate by glucosamine-phosphate N-acetyltransferase 1 (GNPNAT1). The resulting N-acetylglucosamine-6-phosphate is then converted to N-acetylglucosamine-1-phosphate by phosphoglucomutase 3 (PGM3). In the final step, uridine-5‘-triphosphate (UTP) is transferred to N-acetylglucosamine-1-phosphate by UDP-GlcNAc pyrophosphorylase (UAP1) to form the end product, UDP-GlcNAc. PPi; pyrophosphate.
